Data on one enzyme class from the literature (BRENDA) (part 1 of 3)
Reaction: an alpha-amino acid ester + H2O = an alpha-amino acid + an alcohol
Natural substrates and products in Acetobacter pasteurianus: an alpha-aminoacid ester + H2O <=> an alpha-amino acid + an alcohol [Barends 2003a, Polderman-Tijmes 2002a, Polderman-Tijmes 2002b, Fernandez-Lafuente 2001]
Substrates and products in Acetobacter pasteurianus: D-alpha-phenylglycine methyl ester + H2O -> D-alpha-phenylglycine + methanol [Kato 1980a, Takahashi 1974]; alpha-aminoisobutyric acid methyl ester + 7-amino-3-deacetoxycephalosporanic acid -> methanol + ? [Takahashi 1974]; alpha-aminoisobutyric acid methyl ester + H2O -> alpha-aminoisobutyric acid + methanol [Takahashi 1974]; D-alanine methyl ester + 7-amino-3-deacetoxycephalosporanic acid -> methanol + ? [Takahashi 1974]; D-alanine methyl ester + H2O -> D-alanine + methanol [Takahashi 1974]; D-alpha-phenylglycine methyl ester + 7-aminocephalosporanic acid -> methanol + ? [Takahashi 1974]; D-methionine methyl ester + 7-amino-3-deacetoxycephalosporanic acid -> methanol + ? [Takahashi 1974]; D-methionine methyl ester + H2O -> D-methionine + methanol [Takahashi 1974]; ethyl DL-alpha-amino-n-butyrate + H2O -> ? [Takahashi 1974]; glycine ethyl ester + 7-aminocephalosporanic acid -> ethanol + ? [Takahashi 1974]; glycine ethyl ester + H2O -> glycine + ethanol [Takahashi 1974]; L-cysteine methyl ester + 7-amino-3-deacetoxycephalosporanic acid -> methanol + ? [Takahashi 1974]; L-cysteine methyl ester + H2O -> L-cysteine + methanol [Takahashi 1974]; L-serine methyl ester + 7-amino-3-deacetoxycephalosporanic acid -> methanol + ? [Takahashi 1974]; L-serine methyl ester + H2O -> L-serine + methanol [Takahashi 1974]; L-valine methyl ester + H2O -> L-valine + methanol [Takahashi 1974]; S-benzyl-L-cysteine ethyl ester + H2O -> S-benzyl-L-cysteine + ethanol [Takahashi 1974]; cephalexin + H2O <=> 7-amino-3-deacetoxycephalosporanic acid + phenylglycine [MacNaugthan 1993]; D-alpha-phenylglycine methyl ester + 7-amino-3-deacetoxycephalosporanic acid <=> methanol + cephalexin [MacNaugthan 1993]; an alpha-aminoacid ester + H2O -> an alpha-amino acid + an alcohol [Barends 2003a, Polderman-Tijmes 2002b, Fernandez-Lafuente 2001]; amoxicillin + H2O -> D-4-hydroxyphenylglycine amide + 6-aminopenicillanic acid [Polderman-Tijmes 2002a, Kurochkina 2013]; ampicillin + H2O <=> (R)-2-phenylglycine + 6-aminopenicillanic acid [Polderman-Tijmes 2002a]; cefadroxil + H2O <=> ? [Polderman-Tijmes 2002a]; cephalexin + H2O <=> D-phenylglycine + 7-aminodesacetoxycephalosporanic acid [Polderman-Tijmes 2002a, Polderman-Tijmes 2002b]; D-2-nitro-5-[(phenylglycyl)amino]benzoic acid + H2O <=> phenylglycine + p-nitrophenol [Polderman-Tijmes 2002a]; D-2-nitro-5-[(phenylglycyl)amino]benzoic acid + H2O -> ? [Polderman-Tijmes 2002a]; D-phenylglycine amide + H2O <=> D-phenylglycine + NH3 [Polderman-Tijmes 2002a]
Substrates and products in Acetobacter pasteurianus: D-phenylglycine methyl ester + H2O <=> D-phenylglycine + methanol [Polderman-Tijmes 2002a]; p-nitrophenyl-p'-guanidino benzoate + H2O -> p-guanidino benzoate + p-nitrophenol [Polderman-Tijmes 2002b]; D-phenylglycine methyl ester + 6-amino penicillanic acid -> ampicillin (specific for D-isomer) [Fernandez-Lafuente 2001]; D-phenylglycine methyl ester + H2O -> D-phenylglycine + methanol [Fernandez-Lafuente 2001, Kurochkina 2013]; DL-phenylglycine methyl ester + 6-amino penicillanic acid -> ampicillin (more than 85% of D-phenylglycine methyl ester is transformed into ampicillin) [Fernandez-Lafuente 2001]; D-phenylglycine methyl ester + 7-amino-desacetoxycephalosporanic acid <=> cephalexin + H2O [Barends 2006]; 4-hydroxy-D-phenylglycine methyl ester + H2O -> 4-hydroxy-D-phenylglycine + methanol [Kurochkina 2013]; ampicillin + H2O -> (R)-2-phenylglycine + 6-aminopenicillanic acid [Kurochkina 2013]; cefadroxil + H2O -> ? [Kurochkina 2013]; cefaloglycin + H2O -> ? [Kurochkina 2013]; cephalexin + H2O -> D-phenylglycine + 7-aminodesacetoxycephalosporanic acid [Kurochkina 2013]; D-phenylglycine amide + H2O -> D-phenylglycine + NH3 [Kurochkina 2013]; the enzyme synthesizes ampicillin and artificial cephalosporins cephalexin and cefadroxil by acylating the 7-amino group of cephalosporin nuclei with different alpha-amino acid esters [Kurochkina 2013]; the enzyme synthesizes artificial cephalosporins cephalexin and cefadroxil by acylating the 7-amino group of cephalosporin nuclei with different alpha-amino acid esters [Kurochkina 2013]
Inhibitors (-) in Acetobacter pasteurianus: ampicillin (hydrolysis, substrate inhibition) [Takahashi 1974]; ethyl D-alpha-aminophenylacetate (hydrolysis, substrate inhibition) [Takahashi 1974]; methyl D-alpha-aminophenylacetate (hydrolysis, substrate inhibition) [Takahashi 1974]; p-nitrophenyl-p'-guanidino benzoate (reversible inactivation) [Polderman-Tijmes 2002b]
KM in Acetobacter pasteurianus: 0.5 mM for S-benzyl-L-cysteine ethyl ester [Takahashi 1974]; 0.6 mM for ampicillin [Takahashi 1974]; 0.8 mM for L-valine methyl ester [Takahashi 1974]; 2.6 mM for ethyl DL-alpha-amino-n-butyrate [Takahashi 1974]; 4.3 mM for methyl D-alpha-aminophenylacetate [Takahashi 1974]; 5 mM for glycine ethyl ester [Takahashi 1974]; 24 mM for methyl L-alpha-aminophenylacetate [Takahashi 1974]; 32.2 mM for methyl DL-alpha-aminoisobutyrate [Takahashi 1974]; 40.9 mM for D-alanine methyl ester [Takahashi 1974]; 0.34 mM for cephalexin (30°C, pH 6.2) [Polderman-Tijmes 2002a]; 1 mM for ampicillin (30°C, pH 6.2) [Polderman-Tijmes 2002a]; 1.1 mM for D-2-nitro-5-[(phenylglycyl)amino]benzoic acid (30°C, pH 6.2) [Polderman-Tijmes 2002a]; 1.7 mM for cefadroxil (30°C, pH 6.2) [Polderman-Tijmes 2002a]; 2.6 mM for amoxicillin (30°C, pH 6.2) [Polderman-Tijmes 2002a]; 7 mM for D-phenylglycine methyl ester (30°C, pH 6.2) [Polderman-Tijmes 2002a]; 13 mM for D-phenylglycine amide (30°C, pH 6.2) [Polderman-Tijmes 2002a]; 0.45 mM for cephalexin (30°C, pH 7.0) [Polderman-Tijmes 2002b]; 0.45 mM for cephalexin [Barends 2006]; 1 mM for D-phenylglycine methyl ester [Barends 2006]; 0.00034 mM for cefadroxil (pH 6.0, 30°C, recombinant enzyme) [Kurochkina 2013]; 0.0006 mM for ampicillin (hydrolysis, pH 6.2, 27-30°C) [Kurochkina 2013]; 0.001 mM for ampicillin (pH 6.0, 30°C, recombinant enzyme) [Kurochkina 2013]; 0.0015-0.0037 mM for cephalexin (hydrolysis, pH 6.2, 27-30°C) [Kurochkina 2013]; 0.0017 mM for cefaloglycin (pH 6.0, 30°C, recombinant enzyme) [Kurochkina 2013]; 0.0026 mM for amoxicillin (pH 6.0, 30°C, recombinant enzyme) [Kurochkina 2013]; 0.0026-0.003 mM for D-phenylglycine methyl ester (cephalexin synthesis, pH 6.2, 30°C) [Kurochkina 2013]; 0.004-0.0049 mM for D-phenylglycine methyl ester (hydrolysis, pH 6.2, 27-30°C) [Kurochkina 2013]; 0.011 mM for 4-hydroxy-D-phenylglycine methyl ester (pH 6.0, 30°C, recombinant enzyme) [Kurochkina 2013]; 0.013 mM for D-phenylglycine amide (above, pH 6.2, 27-30°C) [Kurochkina 2013]
kcat in Acetobacter pasteurianus: 0.4 s-1 for D-2-nitro-5-[(phenylglycyl)amino]benzoic acid (30°C, pH 6.2) [Polderman-Tijmes 2002a]; 9.6 s-1 for cefadroxil (30°C, pH 6.2) [Polderman-Tijmes 2002a]; 10 s-1 for amoxicillin (30°C, pH 6.2) [Polderman-Tijmes 2002a]; 43 s-1 for D-phenylglycine amide (30°C, pH 6.2) [Polderman-Tijmes 2002a]; 162 s-1 for ampicillin (30°C, pH 6.2) [Polderman-Tijmes 2002a]; 347 s-1 for cephalexin (30°C, pH 6.2) [Polderman-Tijmes 2002a]; 1035 s-1 for D-phenylglycine methyl ester (30°C, pH 6.2) [Polderman-Tijmes 2002a]; 1040 s-1 for D-phenylglycine methyl ester (30°C, pH 6.2) [Polderman-Tijmes 2002a]; 274 s-1 for cephalexin (30°C, pH 7.0) [Polderman-Tijmes 2002b]; 9.6 s-1 for cefaloglycin (pH 6.0, 30°C, recombinant enzyme) [Kurochkina 2013]; 10 s-1 for amoxicillin (pH 6.0, 30°C, recombinant enzyme) [Kurochkina 2013]; 43 s-1 for D-phenylglycine amide (above, pH 6.2, 27-30°C) [Kurochkina 2013]; 162 s-1 for ampicillin (hydrolysis, pH 6.2, 27-30°C) [Kurochkina 2013]; 162 s-1 for ampicillin (pH 6.0, 30°C, recombinant enzyme) [Kurochkina 2013]; 263 s-1 for 4-hydroxy-D-phenylglycine methyl ester (pH 6.0, 30°C, recombinant enzyme) [Kurochkina 2013]; 347 s-1 for cefadroxil (pH 6.0, 30°C, recombinant enzyme) [Kurochkina 2013]; 1035 s-1 for D-phenylglycine methyl ester (hydrolysis, pH 6.2, 27-30°C) [Kurochkina 2013]
kcat/KM in Acetobacter pasteurianus: 3.3 mM-1 s-1 for D-phenylglycine amide (above, pH 6.2, 27-30°C) [Kurochkina 2013]; 3.9 mM-1 s-1 for amoxicillin (pH 6.0, 30°C, recombinant enzyme) [Kurochkina 2013]; 6 mM-1 s-1 for cefaloglycin (pH 6.0, 30°C, recombinant enzyme) [Kurochkina 2013]; 24 mM-1 s-1 for 4-hydroxy-D-phenylglycine methyl ester (pH 6.0, 30°C, recombinant enzyme) [Kurochkina 2013]; 148 mM-1 s-1 for D-phenylglycine methyl ester (hydrolysis, pH 6.2, 27-30°C) [Kurochkina 2013]; 162 mM-1 s-1 for ampicillin (hydrolysis, pH 6.0, 30°C) [Kurochkina 2013]; 1021 mM-1 s-1 for cefadroxil (pH 6.0, 30°C, recombinant enzyme) [Kurochkina 2013]
Specific activity in Acetobacter pasteurianus: 93.5 µmol/min/mg [Takahashi 1974]; 667 µmol/min/mg (Cephalexin synthesis) [Polderman-Tijmes 2002a]
Function in Acetobacter pasteurianus: evolution (two major groups of alpha-amino acid ester hydrolases contain enzymes with a similar active center structure, which determines their unique specificity to esters containing an amino group in the alpha position to the carbonyl. The first group comprises microbial alpha-amino acid ester hydrolases of the beta-lactam acylase type. Technical biocatalysts based on this group of enzymes are used for the production of semisynthetic amino-beta-lactam antibiotics. The second alpha-amino acid ester hydrolases group includes eukaryotic valacyclovirases, which activate in vivo a number of antiviral and anticancer prodrugs. The enzyme from Acetobacter pasteurianus belongs to the first group) [Kurochkina 2013]; evolution (two major groups of alpha-amino acid ester hydrolases contain enzymes with a similar active center structure, which determines their unique specificity to esters containing an amino group in the alpha position to the carbonyl. The first group comprises microbial alpha-amino acid ester hydrolases of the beta-lactam acylase type. Technical biocatalysts based on this group of enzymes are used for the production of semisynthetic amino-beta-lactam antibiotics. The second alpha-amino acid ester hydrolases group includes eukaryotic valacyclovirases, which activate in vivo a number of antiviral and anticancer prodrugs. The enzyme from Acetobacter turbidans belongs to the first group) [Kurochkina 2013]; the catalytic triad is formed by residues Ser205, Asp338, and His370, the oxyanion hole by residues Tyrll2 andTyr206, and the carboxylate cluster by residues Asp239, Glu340,and Asp341 [Kurochkina 2013]
Variants in Acetobacter pasteurianus: D338A (0.07% of wild-type kcat) [Polderman-Tijmes 2002b]; H370A (0.07% of wild-type kcat) [Polderman-Tijmes 2002b]; H610A (more than 69% of wild-type kcat, partially purified) [Polderman-Tijmes 2002b]; R85A (67% of wild-type kcat) [Polderman-Tijmes 2002b]; S156A (48% of wild-type kcat) [Polderman-Tijmes 2002b]; S205A (no activity) [Polderman-Tijmes 2002b]; Y206A (44% of wild-type kcat) [Polderman-Tijmes 2002b]; S205A (inactive mutant) [Barends 2006]; Y206A (active site mutant with an increased tendency to catalyze antibiotic production rather than hydrolysis) [Barends 2006]
Subunits in Acetobacter pasteurianus: tetramer (4 * 76000, SDS-PAGE) [Kato 1980a]; dimer (2 * 70000, SDS-PAGE) [Polderman-Tijmes 2002a]; tetramer [Barends 2006]; dimer (2 * 70000, recombinant enzyme) [Kurochkina 2013]; homotetramer (4 * 70000, recombinant enzyme) [Kurochkina 2013]; tetramer (alpha2beta2, 2 * 70000 + 2 * 72000) [Kurochkina 2013]
Molecular weight in Acetobacter pasteurianus: 76000 Da (4 * 76000, SDS-PAGE) [Kato 1980a]; 300000 Da (gel filtration) [Kato 1980a]; 70000 Da (2 * 70000, SDS-PAGE) [Polderman-Tijmes 2002a]; 150000 Da (dynamic light scattering) [Polderman-Tijmes 2002a]; 70000 Da (2 * 70000, recombinant enzyme) [Kurochkina 2013]; 70000 Da (4 * 70000, recombinant enzyme) [Kurochkina 2013]; 70000 Da (alpha2beta2, 2 * 70000 + 2 * 72000) [Kurochkina 2013]; 72000 Da (alpha2beta2, 2 * 70000 + 2 * 72000) [Kurochkina 2013]; 280000-290000 Da [Kurochkina 2013]
pH optimum in Acetobacter pasteurianus: 6-6.5 [Kurochkina 2013]; 6.2 (cephalexin synthesis and hydrolysis) [Kurochkina 2013]
Temperature optimum in Acetobacter pasteurianus: 35-45 °C [Kurochkina 2013]
pI in Acetobacter pasteurianus: 5.8 [Kurochkina 2013]
Stability in Acetobacter pasteurianus: soluble enzyme is very rapidly inactivated [Fernandez-Lafuente 2001]
Organic solvents in Acetobacter pasteurianus: 1,1,2-trichloroethane (50% v/v solution: 80% of maximal activity in hydrolysis of cephalexin) [MacNaugthan 1993]; 2,3-butanediol (50% v/v solution: 31% of maximal activity in hydrolysis of cephalexin, 44% of maximal activity in synthesis of cephalexin) [MacNaugthan 1993]; 2-heptanone (50% v/v solution: 105% of maximal activity in hydrolysis of cephalexin, 37% of maximal activity in synthesis of cephalexin) [MacNaugthan 1993]; 2-octanone (50% v/v solution: 101% of maximal activity in hydrolysis of cephalexin, 101% of maximal activity in synthesis of cephalexin) [MacNaugthan 1993]; acetophenone (50% v/v solution: 57% of maximal activity in hydrolysis of cephalexin) [MacNaugthan 1993]; butyl acetate (50% v/v solution: 106% of maximal activity in hydrolysis of cephalexin) [MacNaugthan 1993]; chlorobenzene (50% v/v solution: 71% of maximal activity in hydrolysis of cephalexin) [MacNaugthan 1993]; chloroform (50% v/v solution: 86% of maximal activity in hydrolysis of cephalexin) [MacNaugthan 1993]; dibutyl ether (50% v/v solution: 113% of maximal activity in hydrolysis of cephalexin, 111% of maximal activity in synthesis of cephalexin) [MacNaugthan 1993]; Ethyl acetate (50% v/v solution: 101% of maximal activity in hydrolysis of cephalexin, 82% of maximal activity in synthesis of cephalexin) [MacNaugthan 1993]; heptane (50% v/v solution: 102% of maximal activity in hydrolysis of cephalexin, 117% of maximal activity in synthesis of cephalexin) [MacNaugthan 1993]; hexadecane (50% v/v solution: 126% of maximal activity in hydrolysis of cephalexin) [MacNaugthan 1993]; isopropanol (50% v/v solution: 18% of maximal activity in hydrolysis of cephalexin, 28% of maximal activity in synthesis of cephalexin) [MacNaugthan 1993]; isopropyl acetate (50% v/v solution: 91% of maximal activity in hydrolysis of cephalexin, 100% of maximal activity in synthesis of cephalexin) [MacNaugthan 1993]; Methanol (50% v/v solution: 13% of maximal activity in hydrolysis of cephalexin, 29% of maximal activity in synthesis of cephalexin) [MacNaugthan 1993]; n-Butanol (50% v/v solution: 65% of maximal activity in hydrolysis of cephalexin, 47% of maximal activity in synthesis of cephalexin) [MacNaugthan 1993]; n-decanol (50% v/v solution: 99% of maximal activity in hydrolysis of cephalexin) [MacNaugthan 1993]; n-heptanol (50% v/v solution: 111% of maximal activity in hydrolysis of cephalexin, 115% of maximal activity in synthesis of cephalexin) [MacNaugthan 1993]
Organic solvents in Acetobacter pasteurianus: n-nonanol (50% v/v solution: 102% of maximal activity in hydrolysis of cephalexin, 102% of maximal activity in synthesis of cephalexin) [MacNaugthan 1993]; n-octanol (50% v/v solution: 110% of maximal activity in hydrolysis of cephalexin, 119% of maximal activity in synthesis of cephalexin) [MacNaugthan 1993]; n-pentanol (50% v/v solution: 84% of maximal activity in hydrolysis of cephalexin, 73% of maximal activity in synthesis of cephalexin) [MacNaugthan 1993]; phenoxy ethanol (50% v/v solution: 62% of maximal activity in hydrolysis of cephalexin) [MacNaugthan 1993]
Crystal structure in Acetobacter pasteurianus: 5 mg/ml AEH in 50 mM sodium phosphate, pH 6.2 is mixed with 0.003 ml 15-17% polyethylene glycol 4000, 200 mM ammonium acetate, 100 mM sodium acetate, ph 4.5, followed by equilibration agains this polyethylene glycol solution, crystals diffract to 2.0 A [Barends 2003a]
Cloning in Acetobacter pasteurianus: expression in Escherichia coli [Polderman-Tijmes 2002a]; expression of His-tagged AEH in Escherichia coli [Polderman-Tijmes 2002b]; gene aehA, expression in Escherichia coli [Kurochkina 2013]
Purification in Acetobacter pasteurianus: recombinant AEH [Barends 2003a]; CM-Sepharose, hydrophobic interaction, gel filtration [Polderman-Tijmes 2002a]; recombinant AEH, Ni2+-agarose, gel filtration [Polderman-Tijmes 2002b]; metal ion affinity chromatography using nickel-nitrilotriacetic acid-Agarose [Barends 2006]
Application in Acetobacter pasteurianus: synthesis (the enzyme catalyzes amino-beta-lactam synthesis, conditions and substrates, overview) [Kurochkina 2013]
Reaction and mechanism in Homo sapiens: an alpha-amino acid ester + H2O = an alpha-amino acid + an alcohol (hVACVase is a serine hydrolase with a catalytic triad S122-H255-D227) [Sun 2010b]
Natural substrates and products in Homo sapiens: valacyclovir + H2O -> L-valine + acyclovir [Lai 2008]; valganciclovir + H2O -> L-valine + ganciclovir [Lai 2008]
Substrates and products in Homo sapiens: 3-amino-3-phenylpropionic acid ethyl ester + H2O -> ? [Lai 2008]; beta-Ala benzyl ester + H2O -> beta-Ala + benzoic acid [Lai 2008]; floxuridine + H2O -> ? [Lai 2008]; gemcitabine + H2O -> ? [Lai 2008]; Gly benzyl ester + H2O -> Gly + benzoic acid [Lai 2008]; L-Ala benzyl ester + H2O -> L-Ala + benzoic acid [Lai 2008]; L-Leu benzyl ester + H2O -> L-leu + benzoic acid [Lai 2008]; L-Met methyl ester + H2O -> ? [Lai 2008]; L-Phe benzyl ester + H2O -> L-Phe + benzoic acid [Lai 2008]; L-Phe ethyl ester + H2O -> ? [Lai 2008]; L-Pro benzyl ester + H2O -> L-Pro + benzoic acid [Lai 2008]; L-Ser benzyl ester + H2O -> L-Ser + benzoic acid [Lai 2008]; L-Trp benzyl ester + H2O -> L-Trp + benzoic acid [Lai 2008]; L-Tyr benzyl ester + H2O -> L-Tyr + benzoic acid [Lai 2008]; L-Val benzyl ester + H2O -> L-Val + benzoic acid [Lai 2008]; zidovudine + H2O -> ? [Lai 2008]; 4-carbamimidamidobenzyl L-isoleucinate + H2O -> L-isoleucine + 1-[4-(hydroxymethyl)phenyl]guanidine [Sun 2010a]; 4-carbamimidamidobenzyl L-phenylalaninate + H2O -> L-phenylalanine + 1-[4-(hydroxymethyl)phenyl]guanidine [Sun 2010a]; 4-carbamimidamidobenzyl L-valinate + H2O -> L-valine + 1-[4-(hydroxymethyl)phenyl]guanidine [Sun 2010a]; all the L-amino acid 1-[4-(hydroxymethyl)phenyl]guanidine esters are effectively activated in HeLa and Caco-2 cell homogenates and are found to be good substrates of hVACVase. Substrate affinities for human peptide transporter 1, overview [Sun 2010a]; valacyclovir + H2O -> L-valine + 2-amino-9-[(2-hydroxyethyloxy)methyl]-1,9-dihydro-6H-purin-6-one [Sun 2010a, Sun 2010b]; valganciclovir + H2O -> L-valine + 2-amino-9-[[(1,3-dihydroxpropan-2-yl)oxy]methyl]-1,9-dihydro-6H-purin-6-one [Sun 2010a, Sun 2010b]; 5'-O-L-valyl-2'-deoxy-5-fluorouridine + H2O -> L-valine + 2'-deoxy-5-fluorouridine [Sun 2010b]; hVACVase is a prodrug-activating enzyme for amino acid prodrugs including the antiviral drugs valacyclovir and valganciclovir. In hVACVase-catalyzed reactions, the leaving group of the substrate corresponds to the drug moiety of the prodrug, the substrate leaving group affects both, binding and specific activity of hVACVase-catalyzed activation, overview. Effect of the leaving group of a series of valine esters, phenylalanine esters, and a valine amide on the efficiency of hVACVase-mediated prodrug activation. Except for phenylalanine methyl and ethyl esters, all of the ester substrates exhibit a relatively high specificity constant. The valine amide Val-[3-(aminomethyl)phenyl]guanidine exhibits significantly higher Km and lower kcat values compared to the corresponding ester Val-[3-(hydroxymethyl)phenyl]guanidine, indicating poor specificity for hVACVase, overview. While the phenylalanine benzyl and ethyl esters are hVACVase substrates, phenylalanine t-butyl ester is not a substrate [Sun 2010b]
Substrates and products in Homo sapiens: phenylalanine benzyl ester + H2O -> L-phenylalanine + benzyl alcohol [Sun 2010b]; phenylalanine ethyl ester + H2O -> L-phenylalanine + ethanol [Sun 2010b]; phenylalanine methyl ester + H2O -> L-phenylalanine + methanol [Sun 2010b]; phenylalanine [3-(hydroxymethyl)phenyl]guanidine + H2O -> L-phenylalanine + [3-(hydroxymethyl)phenyl]guanidine [Sun 2010b]; valine 4-nitrobenzyl ester + H2O -> L-valine + 4-nitrobenzyl alcohol [Sun 2010b]; valine benzyl ester + H2O -> L-valine + benzyl alcohol [Sun 2010b]; valine [3-(aminomethyl)phenyl]guanidine + H2O -> L-valine + [3-(aminomethyl)phenyl]guanidine [Sun 2010b]; valine [3-(hydroxymethyl)phenyl]guanidine + H2O -> L-valine + [3-(hydroxymethyl)phenyl]guanidine [Sun 2010b]; enzyme-mediated hydrolysis of L- and D-isomers of valine esters of a nucleoside-floxuridine [Kurochkina 2013]; valacyclovir + H2O -> ? [Kurochkina 2013]; valacyclovir + H2O -> ? (stereospecific reaction, the L-isomer is hydrolyzed approximately 20fold faster than the D-isomer) [Kurochkina 2013]; valganciclovir + H2O -> ? [Kurochkina 2013]
Metals and ions in Homo sapiens: Mg2+ [Lai 2008]
KM in Homo sapiens: 0.009 mM for 4-carbamimidamidobenzyl L-isoleucinate (pH 7.4, 37°C) [Sun 2010a]; 0.046 mM for 4-carbamimidamidobenzyl L-valinate (pH 7.4, 37°C) [Sun 2010a]; 0.068 mM for valacyclovir (pH 7.4, 37°C) [Sun 2010a]; 0.207 mM for 4-carbamimidamidobenzyl L-phenylalaninate (pH 7.4, 37°C) [Sun 2010a]; Michaelis-Menten kinetics [Sun 2010b]; 0.014 mM for valine 4-nitrobenzyl ester (pH 7.4, 37°C, recombinant enzyme) [Sun 2010b]; 0.046 mM for valine [3-(hydroxymethyl)phenyl]guanidine (pH 7.4, 37°C, recombinant enzyme) [Sun 2010b]; 0.06 mM for valine benzyl ester (pH 7.4, 37°C, recombinant enzyme) [Sun 2010b]; 0.068 mM for valacyclovir (pH 7.4, 37°C, recombinant enzyme) [Sun 2010b]; 0.099 mM for phenylalanine benzyl ester (pH 7.4, 37°C, recombinant enzyme) [Sun 2010b]; 0.207 mM for phenylalanine [3-(hydroxymethyl)phenyl]guanidine (pH 7.4, 37°C, recombinant enzyme) [Sun 2010b]; 1.81 mM for valine [3-(aminomethyl)phenyl]guanidine (pH 7.4, 37°C, recombinant enzyme) [Sun 2010b]; 5.14 mM for phenylalanine methyl ester (pH 7.4, 37°C, recombinant enzyme) [Sun 2010b]; 6.7 mM for phenylalanine ethyl ester (pH 7.4, 37°C, recombinant enzyme) [Sun 2010b]; 0.00019 mM for valacyclovir (pH 7.4, 37°C, recombinant enzyme) [Kurochkina 2013]; 0.00059 mM for valacyclovir (pH 7.4, 37°C, recombinant enzyme) [Kurochkina 2013]; 0.0019 mM for valganciclovir (pH 7.4, 37°C, recombinant enzyme) [Kurochkina 2013]
kcat in Homo sapiens: 14 s-1 for 4-carbamimidamidobenzyl L-isoleucinate (pH 7.4, 37°C) [Sun 2010a]; 58 s-1 for valacyclovir (pH 7.4, 37°C) [Sun 2010a]; 154 s-1 for 4-carbamimidamidobenzyl L-valinate (pH 7.4, 37°C) [Sun 2010a]; 345 s-1 for 4-carbamimidamidobenzyl L-phenylalaninate (pH 7.4, 37°C) [Sun 2010a]; 0.0023 s-1 for valine [3-(aminomethyl)phenyl]guanidine (pH 7.4, 37°C, recombinant enzyme) [Sun 2010b]; 58 s-1 for valacyclovir (pH 7.4, 37°C, recombinant enzyme) [Sun 2010b]; 60 s-1 for valine benzyl ester (pH 7.4, 37°C, recombinant enzyme) [Sun 2010b]; 93 s-1 for phenylalanine ethyl ester (pH 7.4, 37°C, recombinant enzyme) [Sun 2010b]; 130 s-1 for valine 4-nitrobenzyl ester (pH 7.4, 37°C, recombinant enzyme) [Sun 2010b]; 154 s-1 for valine [3-(hydroxymethyl)phenyl]guanidine (pH 7.4, 37°C, recombinant enzyme) [Sun 2010b]; 228 s-1 for phenylalanine methyl ester (pH 7.4, 37°C, recombinant enzyme) [Sun 2010b]; 345 s-1 for phenylalanine [3-(hydroxymethyl)phenyl]guanidine (pH 7.4, 37°C, recombinant enzyme) [Sun 2010b]; 395 s-1 for phenylalanine benzyl ester (pH 7.4, 37°C, recombinant enzyme) [Sun 2010b]; 79 s-1 for valacyclovir (pH 7.4, 37°C, recombinant enzyme) [Kurochkina 2013]; 101 s-1 for valganciclovir (pH 7.4, 37°C, recombinant enzyme) [Kurochkina 2013]; 126 s-1 for valacyclovir (pH 7.4, 37°C, recombinant enzyme) [Kurochkina 2013]
kcat/KM in Homo sapiens: 850 mM-1 s-1 for valacyclovir (pH 7.4, 37°C) [Sun 2010a]; 1580 mM-1 s-1 for 4-carbamimidamidobenzyl L-isoleucinate (pH 7.4, 37°C) [Sun 2010a]; 1660 mM-1 s-1 for 4-carbamimidamidobenzyl L-phenylalaninate (pH 7.4, 37°C) [Sun 2010a]; 3370 mM-1 s-1 for 4-carbamimidamidobenzyl L-valinate (pH 7.4, 37°C) [Sun 2010a]; 0.0013 mM-1 s-1 for valine [3-(aminomethyl)phenyl]guanidine (pH 7.4, 37°C, recombinant enzyme) [Sun 2010b]; 14 mM-1 s-1 for phenylalanine ethyl ester (pH 7.4, 37°C, recombinant enzyme) [Sun 2010b]; 44 mM-1 s-1 for phenylalanine methyl ester (pH 7.4, 37°C, recombinant enzyme) [Sun 2010b]; 850 mM-1 s-1 for valacyclovir (pH 7.4, 37°C, recombinant enzyme) [Sun 2010b]; 992 mM-1 s-1 for valine benzyl ester (pH 7.4, 37°C, recombinant enzyme) [Sun 2010b]; 1660 mM-1 s-1 for phenylalanine [3-(hydroxymethyl)phenyl]guanidine (pH 7.4, 37°C, recombinant enzyme) [Sun 2010b]; 3370 mM-1 s-1 for valine [3-(hydroxymethyl)phenyl]guanidine (pH 7.4, 37°C, recombinant enzyme) [Sun 2010b]; 3980 mM-1 s-1 for phenylalanine benzyl ester (pH 7.4, 37°C, recombinant enzyme) [Sun 2010b]; 9490 mM-1 s-1 for valine 4-nitrobenzyl ester (pH 7.4, 37°C, recombinant enzyme) [Sun 2010b]; 53 mM-1 s-1 for valganciclovir (pH 7.4, 37°C, recombinant enzyme) [Kurochkina 2013]; 213 mM-1 s-1 for valacyclovir (pH 7.4, 37°C, recombinant enzyme) [Kurochkina 2013]; 420 mM-1 s-1 for valacyclovir (pH 7.4, 37°C, recombinant enzyme) [Kurochkina 2013]
Specific activity in Homo sapiens: 0.6 µmol/min/mg (3-amino-3-phenylpropionic acid ethyl ester) [Lai 2008]; 1.8 µmol/min/mg (beta-Ala benzyl ester) [Lai 2008]; 35.3 µmol/min/mg (L-Trp benzyl ester) [Lai 2008]; 41.4 µmol/min/mg (L-Tyr benzyl ester) [Lai 2008]; 75.3 µmol/min/mg (L-Phe ethyl ester) [Lai 2008]; 103.7 µmol/min/mg (valacyclovir) [Lai 2008]; 156.2 µmol/min/mg (L-Met methyl ester) [Lai 2008]; 156.3 µmol/min/mg (L-Val benzyl ester) [Lai 2008]; 358.3 µmol/min/mg (L-Phe benzyl ester) [Lai 2008]; 484.3 µmol/min/mg (L-Ser benzyl ester) [Lai 2008]; 635 µmol/min/mg (L-Leu benzyl ester) [Lai 2008]; 849.4 µmol/min/mg (L-Gly benzyl ester) [Lai 2008]; 1368 µmol/min/mg (L-Ala benzyl ester) [Lai 2008]; 5148 µmol/min/mg (L-Pro benzyl ester) [Lai 2008]
Function in Homo sapiens: physiological function (hVACVase is a prodrug-activating enzyme for amino acid prodrugs including the antiviral drugs valacyclovir and valganciclovir) [Sun 2010b]; evolution (two major groups of alpha-amino acid ester hydrolases contain enzymes with a similar active center structure, which determines their unique specificity to esters containing an amino group in the alpha position to the carbonyl. The first group comprises microbial alpha-amino acid ester hydrolases of the beta-lactam acylase type. Technical biocatalysts based on this group of enzymes are used for the production of semisynthetic amino-beta-lactam antibiotics. The second alpha-amino acid ester hydrolases group includes eukaryotic valacyclovirases, which activate in vivo a number of antiviral and anticancer prodrugs. The human enzyme belongs to the second group) [Kurochkina 2013]; the catalytic triad is formed by residues Serl22, Asp227, and His255, catalysis involves residues Asp123 and Met52 [Kurochkina 2013]; the catalytic triad is formed by residues Serl22, Asp227, and His255, the acyl pocket by the Asp123 side chain and Tyr175, the oxyanion hole by the Asp123 backbone NH group. The enzyme active center contains a large open groove for the leaving alcohol group of the substrate, the nucleoside-containing group in the hydrolysis of valacyclovir and its analogues [Kurochkina 2013]
Source tissue in Homo sapiens: Caco-2 cell [Sun 2010a, Kurochkina 2013]; HeLa cell [Sun 2010a]; small intestine [Sun 2010a]; epithelial cell [Sun 2010b]; intestine [Sun 2010b]; breast carcinoma cell [Kurochkina 2013]; colon carcinoma cell [Kurochkina 2013]
Variants in Homo sapiens: D123N (point mutant) [Lai 2008]; S122A (point mutant) [Lai 2008]
Subunits in Homo sapiens: dimer (2 * 27000) [Kurochkina 2013]; dimer (2 * 27000, in crystals and solution) [Kurochkina 2013]
Molecular weight in Homo sapiens: 27000 Da (2 * 27000) [Kurochkina 2013]; 27000 Da (2 * 27000, in crystals and solution) [Kurochkina 2013]
pH optimum in Homo sapiens: 7.4 (activity assay) [Lai 2008]; 7.4 (assay at) [Sun 2010b]; 7.4 (valacyclovir hydrolysis in vitro) [Kurochkina 2013]; 7.4-8 (valacyclovir hydrolysis in vitro) [Kurochkina 2013]
Temperature optimum in Homo sapiens: 37 °C (activity assay) [Lai 2008]; 37 °C (assay at) [Sun 2010b]; 25-37 °C (broad optimum) [Kurochkina 2013]
pI in Homo sapiens: 8 (above) [Kurochkina 2013]
Crystal structure in Homo sapiens: the crystal structures of the native protein, the S122A and D123N mutants, and the native enzyme in complex with L-tyrosine amide are solved at resolutions of 1.75 A, 1.90 A, 1.85 A and 1.90 A, respectively [Lai 2008]
Cloning in Homo sapiens: into the vector pET17b for expression in Escherichia coli BL21DE3 and B834DE3 cells [Lai 2008]; recombinant expression of the His6-tagged hVACVase construct, M-S tag-PDLGTLVPRGSMGM-hVACVase-AAALE-His tag, in Escherichia coli [Sun 2010b]
Purification in Homo sapiens: using a S strong cation exchange and a phenyl-Sepharose hydrophobic interaction column [Lai 2008]; recombinant His6-tagged hVACVase construct from Escherichia coli by affinity chromatography [Sun 2010b]
Application in Homo sapiens: drug development (valacyclovirase is suggested as a prodrug activating enzyme) [Lai 2008]; drug development (in hVACVase-catalyzed reactions, the leaving group of the substrate corresponds to the drug moiety of the prodrug, making the leaving group effect essential for the rational design of prodrugs targeting hVACVase activation) [Sun 2010b]

Enzyme: EC 3.1.1.43: alpha-amino-acid esterase.
Class: Hydrolases > Acting on ester bonds > Carboxylic-ester hydrolases
Synonyms: esterase, alpha-amino acid, alpha-amino acid ester hydrolase, AEH, valacyclovirase, alpha-amino acid ester esterase, VACVase, BPH, biphenyl hydrolase-like protein
MetaCyc pathways: propane degradation I
Protein in Acetobacter pasteurianus: ATCC 9325 [Kato 1980a, Takahashi 1974, MacNaugthan 1993, Polderman-Tijmes 2002b]; studied in [Barends 2003a, Fernandez-Lafuente 2001]; aehA (Q8VRK8) (ATCC 9325) [Polderman-Tijmes 2002a]; aehA (Q8VRK8) [Barends 2006]; gene aehA [Kurochkina 2013]
Names used in Acetobacter pasteurianus: AEH [Barends 2003a, Polderman-Tijmes 2002b, Kurochkina 2013]; alpha-amino acid ester hydrolase [Barends 2006, Kurochkina 2013]
Protein in Homo sapiens: studied in [Lai 2008, Sun 2010a, Sun 2010b, Kurochkina 2013]
Names used in Homo sapiens: alpha-amino acid ester esterase [Lai 2008]; alpha-amino acid ester hydrolase [Lai 2008, Kurochkina 2013]; VACVase [Lai 2008, Sun 2010a, Sun 2010b, Kurochkina 2013]; valacyclovirase [Lai 2008, Sun 2010a, Sun 2010b, Kurochkina 2013]; AEH [Kurochkina 2013]; biphenyl hydrolase-like protein [Kurochkina 2013]; BPH [Kurochkina 2013]

References:
[Kato 1980a] Kato, K.; Kawahara, K.; Takahashi, T.; Kakinuma, A. Purification of alpha-amino acid ester hydrolase from Xanthomonas citri (1980), Agric. Biol. Chem., 44, 1069-1074.
[Takahashi 1974] Takahashi, T.; Yamazaki, Y.; Kato, K. Substrate specificity of an alpha-amino acid ester hydrolase produced by Acetobacter turbidans A.T.C.C. 9325 (1974), Biochem. J., 137, 497-503.
[MacNaugthan 1993] MacNaugthan, M.D.; Daugulis, A.J. Importance of enzyme and solvent physical properties for the biocompatibility relationship of alpha-amino acid ester hydrolase (1993), Enzyme Microb. Technol., 15, 114-119.
[Barends 2003a] Barends, T.R.; Dijkstra, B.W. Acetobacter turbidans alpha-amino acid ester hydrolase: merohedral twinning in P21 obscured by pseudo-translational NCS (2003), Acta Crystallogr. Sect. D, 59, 2237-2241.
[Polderman-Tijmes 2002a] Polderman-Tijmes, J.J.; Jekel, P.A.; de Vries, E.J.; van Merode, A.E.; Floris, R.; van der Laan, J.M.; Sonke, T.; Janssen, D.B. Cloning, sequence analysis, and expression in Escherichia coli of the gene encoding an alpha-amino acid ester hydrolase from Acetobacter turbidans (2002), Appl. Environ. Microbiol., 68, 211-218.
[Polderman-Tijmes 2002b] Polderman-Tijmes, J.J.; Jekel, P.A.; Jeronimus-Stratingh, C.M.; Bruins, A.P.; Van Der Laan, J.M.; Sonke, T.; Janssen, D.B. Identification of the catalytic residues of alpha-amino acid ester hydrolase from Acetobacter turbidans by labeling and site-directed mutagenesis (2002), J. Biol. Chem., 277, 28474-28482.
[Fernandez-Lafuente 2001] Fernandez-Lafuente, R.; Hernandez-Justiz, O.; Mateo, C.; Terreni, M.; Alonso, J.; Garcia-Lopez, J.L.; Moreno, M.A.; Guisan, J.M. Stabilization of a tetrameric enzyme (a-amino acid ester hydrolase from Acetobacter turbidans) enables a very improved performance of ampicillin synthesis (2001), J. Mol. Catal. B, 11, 633-638.
[Barends 2006] Barends, T.R.; Polderman-Tijmes, J.J.; Jekel, P.A.; Williams, C.; Wybenga, G.; Janssen, D.B.; Dijkstra, B.W. Acetobacter turbidans alpha -Amino Acid Ester Hydrolase: how a single mutation improves an antibiotic-producing enzyme (2006), J. Biol. Chem., 281, 5804-5810.
[Lai 2008] Lai, L.; Xu, Z.; Zhou, J.; Lee, K.D.; Amidon, G.L. Molecular basis of prodrug activation by human valacyclovirase, an alpha-amino acid ester hydrolase (2008), J. Biol. Chem., 283, 9318-9327.
[Sun 2010a] Sun, J.; Dahan, A.; Amidon, G. Enhancing the intestinal absorption of molecules containing the polar guanidino functionality: A double-targeted prodrug approach (2010), J. Med. Chem., 53, 624-632.
[Sun 2010b] Sun, J.; Dahan, A.; Walls, Z.F.; Lai, L.; Lee, K.D.; Amidon, G.L. Specificity of a prodrug-activating enzyme hVACVase: the leaving group effect (2010), Mol. Pharm., 7, 2362-2368.
[Kurochkina 2013] Kurochkina, V.; Sklyarenko, A.; Berezina, O.; Yarotskii, S. alpha-Amino acid ester hydrolases: properties and applications (2013), Appl. Biochem. Microbiol., 49, 672-694.